(11S,16S)-7-oxo-ent-kauran-11,16-epoxy-19-oate (cpd47614) in ModelSEED biochemistry

formula C20H27O4, charge -1, mass 331.431; SMILES CC12C[C@]34C[C@H]1C(C[C@H]3[C@]1(C)CCC[C@@](C)(C(=O)[O-])[C@H]1CC4=O)O2; InChIKey LITNBQGSTRVRCO-DFNCATSHSA-M

MetaCyc CPD-23576

Formed in:
- NAD + (7S,11S,16S)-7-hydroxy-ent-kauran-11,16-epoxy-19-oate <=> NADH + H+ + (11S,16S)-7-oxo-ent-kauran-11,16-epoxy-19-oate (rxn58415)
- NADP + (7R,11S,16S)-7-hydroxy-ent-kauran-11,16-epoxy-19-oate <=> NADPH + H+ + (11S,16S)-7-oxo-ent-kauran-11,16-epoxy-19-oate (rxn60616)